SCNN1A
Organism: Homo sapiens
Protein name: Epithelial sodium channel subunit alpha

Ligands in cell-cell communication lists:
Adenosine triphosphate: listed by MetaLinksDB; metabolite inhibition; score 977